MNXR195520: Nitrite Reductase (Menaquinole-8, periplasm)

Reaction: nitrite (MNXM107) [side 1] + 3 Menaquinol 8 (MNXM1368769) [side 2] + 2 H(+) (MNXM1) [side 2] = 3 MK-8 (MNXM1370053) [side 2] + NH4(+) (MNXM729302) [side 1] + 2 H2O (WATER) [side 1]
Mass and charge balanced. Transport between compartments.
Compounds:
- nitrite (MNXM107; chebi:16301), NO2, charge -1, SMILES O=N[O-]
- Menaquinol 8 (MNXM1368769; biggM:mql8), C51H74O2, charge 0, SMILES CC(C)=CCCC(C)=CCCC(C)=CCCC(C)=CCCC(C)=CCCC(C)=CCCC(C)=CCCC(C)=CCC1=C(O)C2=C(C=CC=C2)C(O)=C1C
- H(+) (MNXM1; mnx:PROTON), H, charge 1, SMILES [H+]
- MK-8 (MNXM1370053; chebi:205208), C51H72O2, charge 0, SMILES CC(C)=CCCC(C)=CCCC(C)=CCCC(C)=CCCC(C)=CCCC(C)=CCCC(C)=CCCC(C)=CCC1=C(C)C(=O)C2=C(C=CC=C2)C1=O
- NH4(+) (MNXM729302; chebi:28938), H4N, charge 1, SMILES [H][N+]([H])([H])[H]
- H2O (WATER; mnx:WATER), H2O, charge 0, SMILES [H]O[H]

The same reaction in each source database:
- BiGG NTRIR4pp (Nitrite Reductase (Menaquinole-8, periplasm)): 3 Menaquinone 8 [cytosol] + 2 H2O H2O [periplasm] + Ammonium [periplasm] = 3 Menaquinol 8 [cytosol] + 2 H+ [periplasm] + Nitrite [periplasm]
